NFKB activation pathways
Nuclear factor-κB in glioblastoma: insights into regulators and targeted therapy. Kirk E. Cahill, et al. Neuro Oncol. 2016 Mar;18(3):329-339. PMC4767244, F2

NF-κB activation pathways. In the canonical pathway, stimulation of receptors such as TNFR1 activates the IκK complex, which comprises IκKα/β and γ (NEMO) and results in phosphorylation of IκBα. Subsequently, ubiquitin-dependent degradation of IκBα releases NF-κB dimers that translocate to the nucleus and modulate target gene expression. The alternate pathway is triggered by surface receptors such as B-cell-activating factor receptor (BAFFR), which stimulates a cascade involving NF-κB-inducing kinase (NIK) and IκK-α. In this response, proteosomal processing of p100 leads to formation of p52-containing dimers that modulate the genes regulating lymphoid development and B-cell maturation. The atypical response comprises a number of pathways that are induced by genotoxic stressors such as DNA double-strand breaks (DSBs) and replication stress (RS). In response to DSBs, ATM interacts with sumoylated nuclear NEMO, resulting in sequential phosphorylation and mono-ubiquitination of NEMO. Subsequently, cytoplasmic translocation of ATM/NEMO leads to stimulation of IκK activity. RS activates ATR, which induces Chk1-mediated phosphorylation of both p50 and p65 and leads to promoter-specific modulation of NF-κB target genes that act to promote cytotoxicity.

Candidate Homo sapiens genes, from OCR of the figure and alias matching: CD40, LTBR, RELB, ATM, ATR
